A drug

[Properties]
* Formula: C208H257N63O110P18S18.Na18
* Exact mass: 6943.4861
* Mol weight: 6948.18
* Type: Antisense oligonucleotide

[Efficacy]
* Translation inhibitor

[Targets]
* DMD (pre-mRNA exon45)

Name of this drug: Renadirsen sodium (JAN)
KEGG drug D11918

[Classification]
* Target-based classification of drugs > Not elsewhere classified > Cellular process > Cytoskeleton > DMD

[Cross-references]
* PubChem: 497620331
